Kinetic measurements of one enzymatic reaction
Arabidopsis thaliana: hydroquinone glucosyltransferase (EC 2.4.1.218), UGT72B1 (Q9M156). Source: Characterization and engineering of the bifunctional N- and O-glucosyltransferase involved in xenobiotic metabolism in plants (PMID 18077347).
  forward direction
Brassica napus: hydroquinone glucosyltransferase (EC 2.4.1.218), ugt2 (A5I865). Source: Characterization and engineering of the bifunctional N- and O-glucosyltransferase involved in xenobiotic metabolism in plants (PMID 18077347).
  forward direction

Reaction: UDPglucose + 3,4-Dichlorophenol <-> UDP + 3,4-Dichlorophenyl-O-beta-D-glucopyranoside (SABIO-RK)